9,10-Dimethyl-1,2-benzanthracene
Xenopus laevis, Comparative Toxicogenomics Database, MeSH D015127

Interactions in context:
- 9,10-Dimethyl-1,2-benzanthracene inhibits the reaction [[6-fluorotestosterone co-treated with Norgestrel] binds to and results in increased activity of AR.L protein] (PMID 33049310)
- 9,10-Dimethyl-1,2-benzanthracene binds to and results in increased activity of ESR1.L protein (PMID 33049310)
- 9,10-Dimethyl-1,2-benzanthracene binds to and results in increased activity of ESR2.L protein (PMID 33049310)
- 9,10-Dimethyl-1,2-benzanthracene binds to and results in decreased activity of THRA.L protein (PMID 33049310)
